Organism: Homo sapiens

Regulation collected from pathway and interaction resources:
AP1B1 (AP-1 complex subunit beta-1) activates [this gene product] [CA1, Cui2007, Wang; PMID 11050117, 8909539]
Signalling regulators without a cited paper, each inhibits [this gene product]: ARF1, ARFGAP1, GGA3 [Wang]
Signalling regulators without a cited paper, each activates [this gene product]: ASAP1, GIT1, GIT2, MYB, SRC, YKT6 [Wang]
AR (Androgen receptor) regulates transcription of [this gene product] [HTRIdb; PMID 20610535]
FOXP3 (Forkhead box protein P3) regulates transcription of [this gene product] [HTRIdb; PMID 20554955]
Binding partners, no direction known: AP2S1 [CA1, Cui2007, Wang; PMID 1902233, 2912448, 7559550]; ARRB1 [CA1, Cui2007, Wang; PMID 10770944]; CALM1 [CA1, Cui2007, Wang; PMID 7836475]; CALM2 [CA1, Cui2007, Wang; PMID 7836475]; CALM3 [CA1, Cui2007, Wang; PMID 7836475]; CALY [IntAct, Lit-BM-17; PMID 16595675]; CLTC [HINT, HPRD, IntAct; PMID 21297582, 35271311, 12426379, 2406259, 30021884]; EGFR [HPRD, InnateDB, SPIKE; PMID 16799092, 17145710]; HIP1 [HPRD, SPIKE; PMID 11889126, 15533940]; HIP1R [HINT, HPRD; PMID 31672988, 35271311, 11889126, 15533940]; HSPA8 [BioGRID, HINT, HPRD, SPIKE; PMID 1975516, 29568061, 35271311, 16189514]; MAP1LC3A [SPIKE; PMID 20562859]; MAP1LC3B [SPIKE; PMID 20562859]

Intercellular roles and location: intracellular, intracellular intercellular related
NetPath pathways: Epidermal growth factor receptor (EGFR)

Target: CLTA
Identifier: P09496
Protein name: Clathrin light chain A